Protein complexes predicted from mass spectrometry experiments, hu.MAP 3.0, confidence level 1 of 6 (1 is the highest)
Organism: Homo sapiens

Complex 01520.1: TGM5, ALDH3A1
Complex 01521.1: VIPR1, ATP5MJ, APH1A
Complex 01522.1: ATG9A, SLC12A9
Complex 01523.1: CDK4, CDKN2B, CDKN2C, CDKN2D, CDK6, CDKN2A
Complex 01524.1: MND1, PSMC3IP
Complex 01525.1: MAPKAPK2, MAPK11, MAPKAPK3, RBM43, RSRC2, PHF3
Complex 01526.1: ZNF785, BEND3, PDZRN3
Complex 01527.1: KANK3, FMNL3, FMNL2
Complex 01528.1: RCVRN, SCRN3, SMYD1
Complex 01529.1: TTC33, PAF1, LEO1, SKIC8
Complex 01530.1: OXLD1, RNASE13
Complex 01531.1: CMIP, GPR119
Complex 01532.1: SDK2, XKR4
Complex 01533.1: YLPM1, RBM6, RBM3, ZNF638, RBM12B, PPHLN1, KLF13
Complex 01534.1: LDLRAP1, PSD4
Complex 01535.1: SRPRA, SKIC2, DECR1, RPS27L
Complex 01536.1: SMG8, CIB3
Complex 01537.1: PCK1, SPATA1, NHLRC1, ZNF501, CIB3, ZMYM5
Complex 01538.1: ATP6V0E1, SLC14A1, VMA21, VMA12, VMA22, ATP6V0A4
Complex 01539.1: JMJD6, PRPF38A, USP42
Complex 01540.1: PCDHGB4, PCDHB2, PCDHGB3, PCDHGB2
Complex 01541.1: PLD2, CCDC107, KCNG1
Complex 01542.1: PFN1, NAA80
Complex 01543.1: LILRB2, LILRA3, LILRB1
Complex 01544.1: PRPH, SMOX
Complex 01545.1: APOD, PIP, USP53
Complex 01546.1: DMXL2, EGLN2, C1QTNF2
Complex 01547.1: PCDHGB4, PCDHB2, PCDHGB7, PCDHGB6, PCDHGB5, PCDHGB3, PCDHGB2
Complex 01548.1: SLC31A2, ABHD16A
Complex 01549.1: UTP4, CNRIP1
Complex 01550.1: CLEC16A, WHAMM, RAB39B, OTUB2
Complex 01551.1: PRPH2, AQP2
Complex 01552.1: RBFOX3, SLC2A5
Complex 01553.1: CTTN, UBAP2
Complex 01554.1: EPPIN, UMPS
Complex 01555.1: CASQ2, CCDC8, ASB1
Complex 01556.1: BBS12, MKKS
Complex 01557.1: LHX3, TSKS
Complex 01558.1: SRSF5, H2BC18, ZNF384
Complex 01559.1: XAF1, CIBAR2, OR4X2, TESMIN
